# glycerol-1-phosphate phosphohydrolase
KEGG reaction R08658

[Equation]
DL-Glycerol 1-phosphate + H2O <=> Glycerol + Orthophosphate

[Compounds]
H2O (C00001, H2O)
Orthophosphate (C00009, H3PO4)
Glycerol (C00116, C3H8O3)
DL-Glycerol 1-phosphate (C03189, C3H9O6P)

[Substrate-product pairs]
Glycerol / DL-Glycerol 1-phosphate (RC00017)

[Enzymes]
glycerol-1-phosphatase (EC 3.1.3.21)

[Cross-references]
RHEA: 11479
